APTX (Homo sapiens): relations recorded in Comparative Toxicogenomics Database
This database curates links between chemicals and genes. Its gene-to-gene pairs are inferred by rule, often only because both genes are linked to the same chemical, so the cited papers may not show a direct effect.

APTX has its state changed by ABCC1 [PMID 12018890, 23052202, 26598702]; AQP7 [PMID 11972053, 32406909]; AQP9 [PMID 11972053, 15336539, 16968895, 19100828, 19341753, 23563754 and 3 more]; AS3MT [PMID 28537708, 32406909]; CSF3 [PMID 22940758, 26598702]; CTSL [PMID 23968587, 32406909]; GSTO1 [PMID 16930657, 32406909]; PNP [PMID 12928150, 19248796, 32406909]; SLC2A1 [PMID 17064664, 26598702]; SLCO1B1 [PMID 16479312, 32406909].
APTX is affected by 2-methylcholine [PMID 21179406]; Arsenic Trioxide [PMID 26598702]; CGP 52608 [PMID 28238834]; CH-223191 [PMID 28655636]; FR900359 [PMID 37730182]; Resveratrol [PMID 23557933]; acrolein [PMID 32699268]; acrylamide [PMID 32763439]; aflatoxin B1 [PMID 30157460]; all-trans-retinoic acid [PMID 33167477]; alpha-pinene [PMID 32699268]; aristolochic acid A [PMID 33212167]; arsenite(3-) [PMID 32406909]; benzo[a]pyrene [PMID 27901495]; benzo[a]pyrene diol epoxide I [PMID 19150397]; cadmium dichloride [PMID 26472689]; cisplatin [PMID 27392435]; dicrotophos [PMID 28302478]; ethyl methanesulfonate [PMID 23649840]; hydroquinone O-beta-D-glucopyranoside [PMID 17103032]; kojic acid [PMID 16595896]; methotrexate [PMID 24449571]; methyl methanesulfonate [PMID 23649840, 26011545]; ozone [PMID 32699268]; valproic acid [PMID 29154799].
APTX is affected by volatile organic compound [PMID 32699268].
APTX is in a complex with G3BP1; RORA.